Pathway figure: Connections and select functions of the BG, cerebellum and cortex
Paper: The basal ganglia and the cerebellum in human emotion. Jordan E Pierce, et al. Soc Cogn Affect Neurosci. 2020 May;15(5):599-613. PMC7328022, F2
Automatic matches of the figure's words to Homo sapiens gene names (unchecked): GPI, GYPE, EEF1A2, DCN

Caption: Connections and select functions of the BG, cerebellum and cortex. This diagram shows the structural organization and functions of relevant pathways in the BG, cerebellum and cortex. During processing of an emotional stimulus, these regions (as well as, e.g. amygdala, hippocampus) cooperatively analyze the incoming information and generate an appropriate response, which includes action tendencies, physiological changes and subjective feelings. Green arrows indicate excitatory pathways, red arrows indicate inhibitory pathways, and the blue arrow indicates the dopaminergic pathway from the SN. SN, substantia nigra; GPi/GPe, internal/external globus pallidus; STN, subthalamic nucleus; PN, pontine nuclei; DCN, deep cerebellar nuclei; IO, inferior olive.
